Organism: Homo sapiens
Category: Metabolic

Summary
Metabolites of Tipranavir are predicted with biotransformer.

Proteins
Cytochrome P450 3A4 (CYP3A4, P08684)

Compounds and other labels in the diagram
Liver; Tipranavir

References
PMID 35536252

Pathway: Tipranavir Predicted Metabolism Pathway new (PW176147)